6 reactions in ModelSEED biochemistry, ordered through shared intermediates.

1. H2O + GMP <=> Phosphate + Guanosine
  Guanosine 5'-monophosphate phosphohydrolase, rxn00913; EC 3.1.3.5
2. H2O + H+ + Guanosine => NH3 + Xanthosine
  Guanosine aminohydrolase, rxn01547; EC 3.5.4.15
3. H2O + Xanthosine <=> D-Ribose + XAN
  Xanthosine ribohydrolase, rxn01545; EC 3.2.2.1, 3.2.2.8
4. H2O + NAD + XAN <=> NADH + H+ + Urate
  xanthine:NAD+ oxidoreductase, rxn01522; EC 1.1.1.204, 1.17.1.4
5. H2O + Xanthosine => XAN + beta-D-Ribofuranose
  Xanthosine ribohydrolase, rxn15307; EC 3.2.2.1
6. H2O + Xanthosine <=> XAN + RIBOSE
  RXN0-363.c, rxn26066; EC 3.2.2.1

These steps belong to the MetaCyc pathway guanosine nucleotides degradation I.
Classes: Guanosine Nucleotide Degradation; Urate Degradation; Purine Nucleotide Degradation; Nucleoside and Nucleotide Degradation; Aromatic Compound Degradation; Degradation/Utilization/Assimilation
Contained in: superpathway of guanosine nucleotides degradation (plants); purine nucleotides degradation I (plants); superpathway of purines degradation in plants